ger (ZFIN:ZDB-GENE-070117-2095)
Organism: Danio rerio
Type: Gene Ontology causal activity model

Annotated activities:
- ZDB-GENE-070117-2095 acts causally upstream of or within developmental pigmentation [mutant phenotype: PMID 9007256]